EC 6.2.1.7: cholate-CoA ligase (BRENDA)
Reaction: ATP + cholate + CoA = AMP + diphosphate + choloyl-CoA
Class: Ligases > Forming carbon-sulfur bonds > Acid-thiol ligases
Synonyms: BAL, bile acid coenzyme A ligase, Bile acid coenzyme A synthetase, Bile acid-coenzyme A ligase, Bile acid:CoA ligase, CCL, Cholate thiokinase, Cholic acid:CoA ligase, Cholic thiokinase, Choloyl coenzyme A synthetase, Choloyl-CoA synthetase, Synthetase, choloyl coenzyme A
BRENDA pathways: bile acid biosynthesis, neutral pathway
KEGG pathways: Primary bile acid biosynthesis
MetaCyc pathways: bile acid 7alpha-dehydroxylation; bile acid 7beta-dehydroxylation; bile acid biosynthesis, neutral pathway

Prydz, K.; Kase, B.F.; Bjoerkhem, I.; Pedersen, J.I. Subcellular localization of 3alpha,7alpha-dihydroxy- and 3alpha,7alpha,12alpha-trihydroxy-5beta-cholastanoyl-coenzyme A ligase(s) in rat liver (1988), J. Lipid Res., 29, 997-1004.
Organisms: Rattus norvegicus
Natural substrates and products: ATP + 3alpha,7alpha,12alpha-trihydroxy-5beta-cholestanate + CoA -> AMP + diphosphate + 3alpha,7alpha,12alpha-trihydroxy-5beta-cholestanoyl-CoA
Metals and ions: Mg2+ (required)
Activators (+): bovine serum albumin (activation); dithiothreitol (activation); Triton X-100 (activation)
Specific activity: 0.0018 µmol/min/mg (activity of microsomal extraxt)
Localisation: endoplasmic reticulum
Source tissue: liver
pH optimum: 7.7

Vessey, D.A.; Benfatto, A.M.; Zerweck, E.; Vestweber, C. Purification and characterization of the enzymes of bile acid conjugation from fish liver (1990), Comp. Biochem. Physiol. B, 95, 647-652.
Organisms: Ophiodon elongatus, Sebastes miniatus, Sebastes pinniger
Substrates and products: ATP + chenodeoxycholate + CoA -> AMP + diphosphate + chenodeoxycholoyl-CoA [Ophiodon elongatus]; ATP + cholate + CoA -> AMP + diphosphate + choloyl-CoA [Sebastes miniatus, Sebastes pinniger, Ophiodon elongatus]; ATP + deoxycholate + CoA -> AMP + diphosphate + deoxycholoyl-CoA [Ophiodon elongatus]; ATP + lithocholate + CoA -> AMP + diphosphate + lithocholoyl-CoA [Ophiodon elongatus]
KM: 0.04 mM for lithocholate [Ophiodon elongatus]; 0.05 mM for cholate [Ophiodon elongatus]; 0.053 mM for deoxycholate [Ophiodon elongatus]; 0.08 mM for chenodeoxycholate [Ophiodon elongatus]
Specific activity: 0.0015 µmol/min/mg [Ophiodon elongatus]
Localisation: microsome [Sebastes miniatus, Sebastes pinniger, Ophiodon elongatus]
Source tissue: liver [Sebastes miniatus, Sebastes pinniger, Ophiodon elongatus]
Subunits: 3 bands detected after SDS-PAGE, MW 40000, MW 50000 and MW 60000 [Ophiodon elongatus]

Mallonee, D.H.; Adams, J.L.; Hylemon, P.B. The bile acid-inducible baiB gene from Eubacterium sp. strain VPI 12708 encodes a bile acid-coenzyme A ligase (1992), J. Bacteriol., 174, 2065-2071.
Organisms: Eubacterium sp., Eubacterium sp. VPI 12708
Natural substrates and products: ATP + cholate + CoA -> AMP + diphosphate + choloyl-CoA (initial step in the bile acid 7alpha-dehydroxylation pathway) [Eubacterium sp., Eubacterium sp. VPI 12708]
Substrates and products: ATP + chenodeoxycholate + CoA -> AMP + diphosphate + chenodeoxycholoyl-CoA [Eubacterium sp., Eubacterium sp. VPI 12708]; ATP + cholate + CoA -> AMP + diphosphate + choloyl-CoA [Eubacterium sp., Eubacterium sp. VPI 12708]; ATP + deoxycholate + CoA -> AMP + diphosphate + deoxycholoyl-CoA [Eubacterium sp., Eubacterium sp. VPI 12708]; the enzyme requires a C-24 bile acid with a free carboxyl group [Eubacterium sp., Eubacterium sp. VPI 12708]
Metals and ions: Mg2+ (required) [Eubacterium sp.]
KM: 0.022 mM for cholate [Eubacterium sp.]; 0.2 mM for ATP [Eubacterium sp.]
Subunits: dimer (2 * 58294, calculation from nucleotide sequence) [Eubacterium sp.]
Molecular weight: 58294 Da (2 * 58294, calculation from nucleotide sequence) [Eubacterium sp.]
Cloning: expression in Escherichia coli [Eubacterium sp.]

Kelley, M.; Vessey, D.A. Determination of the mechanism of reaction for bile acid:CoA ligase (1994), Biochem. J., 304, 945-949.
Organisms: Cavia porcellus
Reaction and mechanism: ATP + cholate + CoA = AMP + diphosphate + choloyl-CoA (bi uni uni bi ping-pong mechanism with ATP binding first, random release of the final products)
Substrates and products: ATP + cholate + CoA -> AMP + diphosphate + choloyl-CoA
Inhibitors (-): AMP (competitive versus ATP); choloyl-CoA (uncompetitive versus CoA)
Localisation: microsome
Source tissue: liver

Schepers, L.; Casteels, M.; Verheyden, K.; Parmentier, G.; Asselberghs, S.; Eyssen, H.J.; Mannaerts, G.P. Subcellular distribution and characteristics of trihydroxycoprostanoyl-CoA synthetase in rat liver (1989), Biochem. J., 257, 221-229.
Organisms: Rattus norvegicus
Substrates and products: ATP + cholate + CoA -> AMP + diphosphate + choloyl-CoA
Inhibitors (-): diphosphate; palmitate
KM: 0.038 mM for CoA
Localisation: endoplasmic reticulum
Source tissue: kidney (no activity); liver; enzyme cannot be detected in intestinal mucosa

Van Veldhoven, P.P.; Asselberghs, S.; Eyssen, H.J.; Mannaerts, G.P. Stabilisation and partial purification of Triton X-100 solubilised trihydroxycoprostanoyl-CoA synthetase from rat liver (1996), Biochem. Mol. Biol. Int., 40, 447-457.
Organisms: Rattus norvegicus
Substrates and products: ATP + cholate + CoA -> AMP + diphosphate + choloyl-CoA
Activators (+): Phospholipid (addition of phospholipids is necessary to restore the activity of the delipidated enzyme stabilized by high concentrations of glucose and sucrose)
Source tissue: liver
Molecular weight: 212000 Da (gel filtration)
Stability: PMSF, 0.1 M, can counteract the inactivation of the enzyme at 4°C; the lability of the delipidated enzyme can be suppressed by high concentrations of polyols such as sucrose and glucose
Storage: unstable at 4°C. PMSF, 0.1 M, can counteract the inactivation of the enzyme; when glucose and Triton H-666 are added together to lipid-poor Triton X-100 solubilized preparations, enzyme activity remains stable for at least 3 months at -20°C or for 2 days at 4°C

Kwakye, J.B.; Barnes, S.; Diasio, R.B. Identification of bile acid coenzyme A synthetase in rat kidney (1993), J. Lipid Res., 34, 95-99.
Organisms: Rattus norvegicus
Natural substrates and products: ATP + cholate + CoA -> AMP + diphosphate + choloyl-CoA (kidney has the potential for bile acid metabolism and may have a role in bile acid physiology. Conjugation of bile acids in the kidney may serve as a protective mechanism by which the renal cell avoids injury from circulating unconjugated bile acids)
Substrates and products: ATP + chenodeoxycholate + CoA -> AMP + diphosphate + chenodeoxycholoyl-CoA
Metals and ions: Mg2+ (stimulates up to a maximal concentration of 5 mM)
Inhibitors (-): EDTA
Source tissue: kidney
pH optimum: 8.5
pH range: 6.5-9.8 (6.5: about 30% of maximal activity, 9.8: about 50% of maximal activity)

Kelley, M.; Vessey, D.A. Dual role of divalent cations in the bile acid:CoA ligase catalyzed reaction (1994), Biochim. Biophys. Acta, 1209, 51-55.
Organisms: Cavia porcellus
Substrates and products: ATP + cholate + CoA -> AMP + diphosphate + choloyl-CoA
Metals and ions: Mg2+ (complex of Mg2+ with ATP is the form of ATP that is substrate for the enzyme, in addition a secondary site of the enzyme binds Mg2+ with relatively low affinity, which results in a rate enhancement, Mn2+ is more effective than Mg2+); Mn2+ (a complex of Mn2+ with ATP is the form of ATP that is substrate for the enzyme, in addition a secondary site of the enzyme binds Mn2+ with relatively low affinity, which results in a rate enhancement, Mn2+ is more effective than Mg2+)
Inhibitors (-): EDTA
Localisation: microsome
Source tissue: liver

Vessey, D.A.; Benfatto, A.M. Chemical modification of bile acid: CoA ligase (1993), Biochim. Biophys. Acta, 1203, 126-130.
Organisms: Cavia porcellus
Substrates and products: ATP + cholate + CoA -> AMP + diphosphate + choloyl-CoA
Activators (+): NEM (biphasic effect: at short reaction times ligase activity increases, but further reaction leads to nearly complete inactivation)
Inhibitors (-): diacetyl (inactivation by modification of arginine residues, ATP protects); NEM (biphasic effect: at short reaction times ligase activity increases, but further reaction leads to nearly complete inactivation); Phenylglyoxal (inactivation by modification of arginine residues, ATP protects)
Localisation: microsome
Source tissue: liver

Vessey, D.A.; Erdman, A.; Kelley, M.; Claire, T.St. A coupled assay for bile acid:CoA ligase (1991), Anal. Biochem., 195, 97-100.
Organisms: Cavia porcellus
Substrates and products: ATP + cholate + CoA -> AMP + diphosphate + choloyl-CoA
Localisation: microsome
Source tissue: liver
Application: analysis (a coupled assay for bile acid:CoA ligase and glycination of bile acid-CoA catalyzed by bile acid-CoA:glycine N-acetyltransferase)

Simion, F.A.; Fleischer, B.; Fleischer, S. Subcellular distribution of cholic acid:Coenzyme A ligase and deoxycholic acid:coenzyme A ligase activities in rat liver (1983), Biochemistry, 22, 5029-5034.
Organisms: Rattus norvegicus
Substrates and products: ATP + cholate + CoA -> AMP + diphosphate + choloyl-CoA
Inhibitors (-): deoxycholate; taurocholate
Localisation: endoplasmic reticulum (predominantly localized in)
Source tissue: liver
Application: analysis (the ligase assay can be used as a sensitive enzymic marker for endoplasmic reticulum in rat liver)

Lim, W.C.; Jordan, T.W. Subcellular distribution of hepatic bile acid-conjugation enzymes (1981), Biochem. J., 197, 611-618.
Organisms: Rattus norvegicus
Localisation: microsome (the enzyme is distributed evenly between rough- and smooth-surfaced microsomal subfractions)
Source tissue: liver

Kirkpatrick, R.B.; Robinson,S.F.; Killenberg, P.G. Diurnal variation of rat liver enzymes catalyzing bile acid conjugation and sulfation (1980), Biochim. Biophys. Acta, 620, 627-630.
Organisms: Rattus norvegicus
Natural substrates and products: ATP + cholate + CoA -> AMP + diphosphate + choloyl-CoA (choloyl-CoA synthetase is probably the rate limiting enzyme in the two-enzyme sequence catalyzing conjugation of bile acids)
Source tissue: liver (a circadian rhythm is noted in the enzyme activity)

Polokoff, M.A.; Coleman, R.A.; Bell, R.M. Evidence that cholic acid CoA ligase is located asymetrically on the cytoplasmic surface of hepatic microsomal vesicles (1979), J. Lipid Res., 20, 17-21.
Organisms: Rattus norvegicus
Localisation: microsome (located on the cytoplasmic surface of hepatic microsomal vesicles)
Source tissue: liver

Vessey, D.A.; Zakim, D. Characterization of microsomal choloyl-coenzyme A synthetase (1977), Biochem. J., 163, 357-362.
Organisms: Cavia porcellus
Substrates and products: ATP + cholate + CoA -> AMP + diphosphate + choloyl-CoA
Metals and ions: Ca2+ (modest enhancement of activity); Fe2+ (modest enhancement of activity); Mg2+ (divalent cation required, Mn2+ or Mg2+ most effective); Mn2+ (divalent cation required, Mn2+ or Mg2+ are most effective)
Inhibitors (-): ATP (inhibition above 3 mM); Bile acids (conjugated bile acids are less efficient inhibitors than unconjugated bile acids, deoxycholate is the most potent); deoxycholate; fatty acids (inhibition is not important in vivo owing to the high concentrations required for inhibition)
KM: 0.006 mM for cholate; 0.05 mM for cholate (CoA); 0.65 mM for ATP
Localisation: microsome (membrane)
Source tissue: liver
pH optimum: 7.2-7.3
pH range: 6-8 (6.0: about 40% of maximal activity, 8.0: about 50% of maximal activity)

Polokoff, M.A.; Bell, R.M. Characterization of liver cholic acid coenzyme A ligase activity. Evidence that separate microsomal enzymes are responsible for cholic acid and fatty acid activation (1977), J. Biol. Chem., 252, 1167-1171.
Organisms: Rattus norvegicus
Substrates and products: ATP + cholate + CoA -> AMP + diphosphate + choloyl-CoA; dATP + cholate + CoA -> dAMP + diphosphate + choloyl-CoA
KM: 0.01 mM for cholate
Localisation: microsome (more than 70% of the activity is associated with microsomes)
Source tissue: liver
pH optimum: 8
Thermal stability: 41 °C (half-life is about 16 min)

ึstlund, A.K.; Nilsson, A.; Pedersen, J.I. Human hepatoblastoma cells (HepG2) and rat hepatoma cells are defective in important enzyme activities in the oxidation of the C27 steroid side chain in bile acid formation (1993), J. Lipid Res., 34, 2041-2050.
Organisms: no activity in Homo sapiens, Rattus norvegicus
Protein: no activity detected in HepG2 hepatoblastoma cells [no activity in Homo sapiens]
Substrates and products: ATP + 3alpha,7alpha,12alpha-trihydroxy-5beta-cholestanate + CoA -> AMP + diphosphate + 3alpha,7alpha,12alpha-trihydroxy-5beta-cholestanoyl-CoA [Rattus norvegicus]
Inhibitors (-): palmitate (concempetitive, potent) [Rattus norvegicus]
Source tissue: no activity in 7800 C1 Morris hepatoma cells [Rattus norvegicus]

Steinberg, S.J.; Mihalik, S.J.; Kim, D.G.; Cuebas, D.A.; Watkins, P.A. The human liver-specific homolog of very long-chain acyl-CoA synthetase is cholate: CoA ligase (2000), J. Biol. Chem., 275, 15605-15608.
Organisms: Homo sapiens
Natural substrates and products: ATP + cholate + CoA -> AMP + diphosphate + choloyl-CoA (re-activation and re-conjugation of bile acids)
Substrates and products: ATP + cholate + CoA -> AMP + diphosphate + choloyl-CoA; enzyme additionally activates fatty acids
Localisation: endoplasmic reticulum
Cloning: expressed in COS-1 cells

Wheeler, J.B.; Shaw, D.R.; Barnes, S. Purification and characterization of a rat liver bile acid coenzyme A ligase from rat liver microsomes (1997), Arch. Biochem. Biophys., 348, 15-24.
Organisms: Rattus norvegicus
Substrates and products: ATP + chenodeoxycholate + CoA -> AMP + diphosphate + chenodeoxycholoyl-CoA
Metals and ions: Mg2+ (dependent on)
Inhibitors (-): 3alpha,7alpha,12alpha-trihydroxy-5beta-cholestanoic acid (0.005 mM, 63% inhibition of the activity with chenodeoxycholate); cholic acid (0.02 mM, 20% inhibition of the activity with chenodeoxycholate); EDTA; lithocholic acid (0.005 mM, 95% inhibition of the activity with chenodeoxycholate)
KM: 0.018 mM for chenodeoxycholate; 0.548 mM for ATP
Specific activity: 0.385 µmol/min/mg
Localisation: microsome
Source tissue: liver
Subunits: x * 65000, SDS-PAGE
Molecular weight: 65000 Da (x * 65000, SDS-PAGE); 243000 Da (gel filtration)
pH optimum: 8.5
pH range: 8-9.6 (pH 8.0: about 75% of maximal activity, pH 9.6: about 75% of maximal activity)
Names used: bile acid coenzyme A ligase

Falany, C.N.; Xie, X.; Wheeler, J.B.; Wang, J.; Smith, M.; He, D.; Barnes, S. Molecular cloning and expression of rat liver bile acid CoA ligase (2002), J. Lipid Res., 43, 2062-2071.
Organisms: Rattus norvegicus
Substrates and products: ATP + chenodeoxycholate + CoA -> AMP + diphosphate + chenodeoxycholoyl-CoA
Inhibitors (-): Brij-58; cholic acid (0.02 mM, 24% inhibition); deoxycholic acid (0.02 mM, 60% inhibition); lithocholic acid (0.02 mM, 96% inhibition); norcholic acid (0.02 mM, 18% inhibition); oleic acid; palmitoleic acid; trihydroxycoprostanoic acid (0.02 mM, 24% inhibition); Triton X-100
KM: 0.032 mM for chenodeoxycholate (native recombinant enzyme expressed in Sf9 microsomes); 0.064 mM for chenodeoxycholate (His-tagged recombinant enzyme)
Localisation: microsome
Source tissue: liver
Cloning: expression of rBAL in Sf9 insect cells
Names used: BAL

Hadzic, N.; Bull, L.N.; Clayton, P.T.; Knisely, A.S. Diagnosis in bile acid-CoA: amino acid N-acyltransferase deficiency (2012), World J. Gastroenterol., 18, 3322-3326.
Organisms: Homo sapiens
Function: malfunction (defects in cholate-CoA ligase and bile acid-CoA:amino acid N-acyltransferase activities can cause intrahepatic cholestasis, overview); physiological function (cholate-CoA ligase and bile acid-CoA:amino acid N-acyltransferase sequentially mediate bile-acid amidation)
Localisation: cytoplasm
Source tissue: liver (immunohistochemical screening of liver tissue for cholate-CoA ligase)
Names used: CCL